# PEHO syndrome
Organism: Homo sapiens
Source: DisGeNet, disease

Members (3):
1. CCDC88A, KIF1A, ZNHIT3